Corynebacterium tuberculostearicum strain DSM 44922 (BioModels MODEL2407310001): genome-scale metabolic model of Corynebacterium tuberculostearicum
Description: This model iCTUB2024RM of Corynebacterium tuberculostearicum strain DSM 44922 was initially built with CarveMe version 1.5.1 followed by extensive curation.

The model has 1702 reactions, 1306 metabolites and 693 genes. Metabolites by compartment: cytosol 973, extracellular space 196, periplasm 137.
The model assigns no subsystems; reactions are grouped by the KEGG pathway of their KEGG reaction, so a group may be only a fragment of its pathway.

Subsystems (reactions, genes):
- Reactions with no subsystem: 604, 250
- Transport reactions: 446, 172
- Exchange and demand reactions: 195, 0
- Purine metabolism: 56, 51
- Pyrimidine metabolism: 38, 34
- Glycine, serine and threonine metabolism: 27, 30
- Arginine and proline metabolism: 25, 16
- Cysteine and methionine metabolism: 20, 19
- Phenylalanine, tyrosine and tryptophan biosynthesis: 20, 22
- Alanine, aspartate and glutamate metabolism: 19, 23
- Porphyrin and chlorophyll metabolism: 18, 18
- Carbon fixation pathways in prokaryotes: 18, 15
- Pyruvate metabolism: 17, 16
- One carbon pool by folate: 17, 15
- Aminoacyl-tRNA biosynthesis: 17, 20
- Amino sugar and nucleotide sugar metabolism: 16, 15
- Glyoxylate and dicarboxylate metabolism: 16, 20
- Methane metabolism: 15, 23
- Propanoate metabolism: 15, 12
- Valine, leucine and isoleucine biosynthesis: 14, 11
- Histidine metabolism: 13, 14
- Riboflavin metabolism: 12, 10
- Terpenoid backbone biosynthesis: 12, 8
- Nicotinate and nicotinamide metabolism: 12, 9
- Butanoate metabolism: 11, 8
- Folate biosynthesis: 11, 17
- Glycolysis / Gluconeogenesis: 10, 12
- Pantothenate and CoA biosynthesis: 10, 6
- Pentose phosphate pathway: 10, 8
- Fructose and mannose metabolism: 9, 6
- Sulfur metabolism: 8, 9
- Carbon fixation in photosynthetic organisms: 8, 9
- Lysine biosynthesis: 8, 11
- Vitamin B6 metabolism: 8, 5
- Peptidoglycan biosynthesis: 7, 6
- Citrate cycle (TCA cycle): 7, 6
- Glutathione metabolism: 6, 9
- Lysine degradation: 6, 4
- Ubiquinone and other terpenoid-quinone biosynthesis: 6, 6
- Valine, leucine and isoleucine degradation: 6, 4
- Fatty acid degradation: 5, 2
- Glycerolipid metabolism: 5, 6
- Thiamine metabolism: 5, 6
- Starch and sucrose metabolism: 5, 4
- Nitrogen metabolism: 5, 5
- D-Glutamine and D-glutamate metabolism: 5, 6
- Inositol phosphate metabolism: 5, 6
- Galactose metabolism: 4, 6
- Streptomycin biosynthesis: 4, 8
- Cyanoamino acid metabolism: 3, 4
- Tryptophan metabolism: 3, 0
- Biosynthesis of unsaturated fatty acids: 3, 2
- Butirosin and neomycin biosynthesis: 3, 4
- Glycerophospholipid metabolism: 3, 2
- beta-Alanine metabolism: 3, 5
- Glucosinolate biosynthesis: 3, 1
- Tyrosine metabolism: 3, 4
- C5-Branched dibasic acid metabolism: 2, 3
- D-Alanine metabolism: 2, 3
- Taurine and hypotaurine metabolism: 2, 2
- Benzoate degradation: 2, 0
- Fatty acid biosynthesis: 2, 3
- Pentose and glucuronate interconversions: 2, 2
- Tropane, piperidine and pyridine alkaloid biosynthesis: 2, 4
- Novobiocin biosynthesis: 2, 3
- Chloroalkane and chloroalkene degradation: 1, 2
- Atrazine degradation: 1, 1
- Aminobenzoate degradation: 1, 0
- Fatty acid elongation: 1, 2
- Biosynthesis of type II polyketide products: 1, 2
- Biosynthesis of siderophore group nonribosomal peptides: 1, 1
- Ascorbate and aldarate metabolism: 1, 0
- Synthesis and degradation of ketone bodies: 1, 0
- Phenylalanine metabolism: 1, 2
- Benzoxazinoid biosynthesis: 1, 2
- Isoquinoline alkaloid biosynthesis: 1, 2
- Tetracycline biosynthesis: 1, 1
- Aflatoxin biosynthesis: 1, 1

Biomass reaction Biomass reaction: 0.000223 10-Formyltetrahydrofolate + 0.513689 L-Alanine + 0.000223 S-Adenosyl-L-methionine + 0.295792 L-Arginine + 0.241055 L-Asparagine + 0.241055 L-Aspartate + 54.1248 ATP + 0.005205 Calcium + 0.005205 Chloride + 0.000576 Coenzyme A + 0.0001 Co2+ + 0.133508 CTP + 0.000709 Copper + 0.09158 L-Cysteine + 0.026166 DATP + 0.027017 DCTP + 0.027017 DGTP + 0.026166 DTTP + 0.000223 Flavin adenine dinucleotide oxidized + 0.006715 Fe2+ + 0.007808 Iron (Fe3+) + 0.26316 L-Glutamine + 0.26316 L-Glutamate + 0.612638 Glycine + 0.215096 GTP + 48.6015 H2O + 0.094738 L-Histidine + 0.290529 L-Isoleucine + 0.195193 Potassium + 0.450531 L-Leucine + 0.343161 L-Lysine + 0.153686 L-Methionine + 0.008675 Magnesium + 0.000223 5,10-Methylenetetrahydrofolate + 0.000691 Manganese + 0.0001 Menaquinol 8 + 0.001831 Nicotinamide adenine dinucleotide + 0.000447 Nicotinamide adenine dinucleotide phosphate + 0.185265 L-Phenylalanine + 0.221055 L-Proline + 0.000223 Pyridoxal 5'-phosphate + 0.000223 Riboflavin C17H20N4O6 + 0.215792 L-Serine + 0.004338 Sulfate + 0.000223 5,6,7,8-Tetrahydrofolate + 0.000223 Thiamine diphosphate + 0.253687 L-Threonine + 0.056843 L-Tryptophan + 0.137896 L-Tyrosine + 0.1 Undecaprenyl-diphospho-N-acetylmuramoyl-(N-acetylglucosamine)-L-ala-D-glu-meso-2,6-diaminopimeloyl-D-ala-D-ala + 0.144104 UTP + 0.423162 L-Valine + 0.000341 Zinc => 53.95 ADP + 53.95 H+ + 53.9457 Phosphate + 0.773903 Diphosphate